Intracellular mechanisms involved in the control of FGF21 production and action on the heart
FGF21 and Cardiac Physiopathology. Anna Planavila, et al. Front Endocrinol (Lausanne). 2015;6:133. PMC4553397, F1

Intracellular mechanisms involved in the control of FGF21 production and action on the heart. In response to cardiac insults, cardiomyocytes induce the expression of FGF21. To date, one transcriptional pathway has been implicated in governing this process: the Sirt1–PPARα pathway. This pathway induces the expression of FGF21, which can be released by cardiac cells. Moreover, FGF21 acts on the heart, protecting it from cardiac damage. The molecular mechanisms involved in FGF21-mediated cardioprotection include activation of the FGF21 receptor, FGFR1, and the co-factor, β-Klotho, and subsequent activation of the ERK1/2 pathway. Phosphorylated CREB and p38-MAPK act through different intracellular mechanisms to exert protection against cardiac damage.

Possible Homo sapiens genes, matched automatically to the figure's text: UCP3, SIRT1, FGF21, SOD2, PPARA, FGFR1
